MNXR144844: Acyl-CoA:lanosterol acyltransferase, yeast-specific

Reaction: 3 tetradecanoyl-CoA (MNXM1104283) + 6 octadecanoyl-CoA (MNXM1104352) + 4 hexadecanoyl-CoA (MNXM1106160) + 54 (9Z)-octadecenoyl-CoA (MNXM1364155) + 131 hexadecenoyl-CoA (MNXM56353) + 2 Hexacosanoyl-CoA (MNXM727223) + 2 lanosterol (MNXM736942) = 2 lanosterol ester, yeast-specific (MNXM12085) + 200 CoA (MNXM727276)
Not balanced or not checked.
Compounds:
- tetradecanoyl-CoA (MNXM1104283; chebi:57385), C35H58N7O17P3S, charge -4, SMILES CCCCCCCCCCCCCC(=O)SCCNC(=O)CCNC(=O)[C@H](O)C(C)(C)COP(=O)([O-])OP(=O)([O-])OC[C@H]1O[C@@H](N2C=NC3=C2N=CN=C3N)[C@H](O)[C@@H]1OP(=O)([O-])[O-]
- octadecanoyl-CoA (MNXM1104352; chebi:57394), C39H66N7O17P3S, charge -4, SMILES CCCCCCCCCCCCCCCCCC(=O)SCCNC(=O)CCNC(=O)[C@H](O)C(C)(C)COP(=O)([O-])OP(=O)([O-])OC[C@H]1O[C@@H](N2C=NC3=C2N=CN=C3N)[C@H](O)[C@@H]1OP(=O)([O-])[O-]
- hexadecanoyl-CoA (MNXM1106160; chebi:57379), C37H62N7O17P3S, charge -4, SMILES CCCCCCCCCCCCCCCC(=O)SCCNC(=O)CCNC(=O)[C@H](O)C(C)(C)COP(=O)([O-])OP(=O)([O-])OC[C@H]1O[C@@H](N2C=NC3=C2N=CN=C3N)[C@H](O)[C@@H]1OP(=O)([O-])[O-]
- (9Z)-octadecenoyl-CoA (MNXM1364155; chebi:57387), C39H64N7O17P3S, charge -4, SMILES CCCCCCCC/C=C\CCCCCCCC(=O)SCCNC(=O)CCNC(=O)[C@H](O)C(C)(C)COP(=O)([O-])OP(=O)([O-])OC[C@H]1O[C@@H](N2C=NC3=C2N=CN=C3N)[C@H](O)[C@@H]1OP(=O)([O-])[O-]
- hexadecenoyl-CoA (MNXM56353; chebi:24549)
- Hexacosanoyl-CoA (MNXM727223; seedM:cpd15241)
- lanosterol (MNXM736942; chebi:16521), C30H50O, charge 0, SMILES CC(C)=CCC[C@@H](C)[C@H]1CC[C@@]2(C)C3=C(CC[C@]12C)[C@@]1(C)CC[C@H](O)C(C)(C)[C@@H]1CC3
- lanosterol ester, yeast-specific (MNXM12085; seedM:cpd16885)
- CoA (MNXM727276; chebi:57287), C21H32N7O16P3S, charge -4, SMILES CC(C)(COP(=O)([O-])OP(=O)([O-])OC[C@H]1O[C@@H](N2C=NC3=C2N=CN=C3N)[C@H](O)[C@@H]1OP(=O)([O-])[O-])[C@@H](O)C(=O)NCCC(=O)NCCS

The same reaction in each source database:
- ModelSEED rxn13335 (Acyl-CoA:lanosterol acyltransferase, yeast-specific; LANOSTAT_SC): 0.02 Palmitoyl-CoA + 0.03 strcoa + 0.01 Lanosterol + 0.015 Myristoyl-CoA + 0.655 Hexadecenoyl-CoA + 0.01 Hexacosanoyl-CoA + 0.27 Octadecenoyl-CoA = CoA + 0.935 H+ + 0.01 lanosterol ester, yeast-specific
